Biological Pathways Associated With the Development of Pulmonary Toxicities in Mesothelioma Patients Treated With Radical Hemithoracic Radiation Therapy: A Preliminary Study
Biological Pathways Associated With the Development of Pulmonary Toxicities in Mesothelioma Patients Treated With Radical Hemithoracic Radiation Therapy: A Preliminary Study. Sergio Crovella, et al. Front Oncol. 2021;11:784081. PMC8728021, F1

(A) Variant enrichment analysis performed on individuals who developed none/tolerable radiation-induced pulmonary toxicity suggests that functional impairment (dotted arrows) in pathways involved in the control of the radiation-induced expression of NF-kB (green dotted arrow = TNFR1-induced NFkB signaling pathway, functional variant related: 2/c.2051dupG) and AIM2 inflammasome activation (yellow dotted arrow = the AIM2 inflammasome, functional variant related: c.712delA, impact variant related: c.C278G), and of the insulin-like growth factor (IGF) axis (blue dotted arrow = insulin receptor signaling cascade, functional variants related: 1/c.38_39insC, 1/c.37_38insC, 1/c.37_38insC, and 1/c.C447), possibly correlated to an impaired plasmalogen biosynthesis (red dotted attow = plasmalogen biosynthesis, impact variants related: 9/c.G1300A, 9/c.C1240T, and 1/c.A83T), could play a role in preventing the development of acute radiation pneumonitis and chronic radiation-induced pulmonary fibrosis. (B) Variant enrichment analysis performed on individulas who developed severe radiation induced pulmonary toxicity suggests that, by affecting both the fibrinolytic activity (white arrow = dissolution of fibrin clot, functional variant involved: 4/c.C169T) and RNA editing pathways (light blue arrow = formation of editosomes by ADAR proteins, impact variant involved: 2/c.C577G), specific variants in genes involved in these pathways could be responsible of the severe toxicity events reported by some patients after irradiation.

Text mining of the figure suggests these Homo sapiens genes: NFKB1, TNFRSF1A, TNF, POLR3E, FCGR1A, FCGR1BP, FCGR1CP, ADAR, FGA, FGB, FGG
